Target: PLA2-G7
Class: enzyme
Family: Hydrolases & Lipases; Phospholipase A2
Genes: human PLA2G7; mouse Pla2g7; rat Pla2g7

Ligands:
- (S)-23 [PMID: 27933945] (inhibitor, inhibition; pIC50 7.5; human; PMID 27933945)
- (S)-23 [PMID: 27933945] (inhibitor, inhibition; pIC50 6.9; human; PMID 27933945)
- ABX-1431 (inhibitor, inhibition; pIC50 5.0; human; PMID 30067909)
- compound 37 [PMID: 29193967] (inhibitor, inhibition; pIC50 7.8; human; PMID 29193967)
- darapladib (inhibitor, inhibition; pIC50 10.0; human; PMID 12643913)
- darapladib (inhibitor, inhibition; pIC50 7.5; human; PMID 27933945)
- darapladib (inhibitor, inhibition; pIC50 10.3; human; PMID 27933945)
- rilapladib (inhibitor, competitive, selective; pIC50 9.6; human; PMID 19667981)